Inadequate DNA repair leads to Occurrence of Cataracts
Key event relationship 2817, AOP-Wiki
Upstream event: Inadequate DNA repair
Downstream event: Occurrence of Cataracts

Taxa (evidence): human (low), mouse (moderate), rat (low)
Life stages: All life stages (moderate)
Sex: Unspecific (moderate), Mixed (moderate)

Part of:
- Deposition of energy leading to occurrence of cataracts (AOP 478)

Description:
Inadequate repair of DNA is the inability for the cell’s repair machinery to properly maintain correct DNA structure and sequences following the creation of errors (Helleday et al., 2008; Massey & Jones, 2018). DNA repair has several different pathways when functioning correctly. Pathway examples include base excision repair (BER), non-homologous end-joining (NHEJ), nucleotide-excision repair (NER), homologous recombination (HR), and single-strand break repair (SSBR). These pathways are triggered to start when their specific type of DNA lesion is detected (Helleday et al., 2008). Some of these pathways, like NHEJ, are considered to be error-prone (Chiruvella et al., 2013; Hamada & Fujimichi, 2015). The dysregulation and breakdown of these pathways results in the cell having an accumulation of DNA damage (Massey & Jones, 2018). This accumulated genomic damage can lead to improper cellular morphology and if this occurs in lens cells, it can lead to cataracts (Worgul et al., 1989). Cataracts are a progressive condition in which the lens of the eye develops opacities and becomes cloudy, resulting in blurred vision as well as glare and haloes around lights (National Eye Institute, 2022). For this AOP, a cataract is defined when over 5% of the lens is opacified.

Evidence collection:
The strategy for collating the evidence to support the relationship is described in Kozbenko et al 2022. Briefly, a scoping review methodology was used to prioritize studies based on a population, exposure, outcome, endpoint statement.

Weight of evidence:
Overall Weight of Evidence: Low

Biological plausibility:
The biological plausibility of the relationship between inadequate DNA repair leading to cataracts is moderately supported by the literature (Kleiman 2013; Hall et al. 2005; Ainsbury et al. 2021; Ainsbury et al. 2016; Hamada 2017; Hamada et al. 2015; Blakely et al. 2010; Dauer et al. 2014; Ainsbury et al. 2009; Foray et al. 2016; NCRP 2016; ICRP 2012; Kleiman 2012). Mouse models have been used to support this connection, with all listed ages below 3 months old (Worgul et al., 2002; Worgul et al., 2005; Hall et al., 2006; Kleiman et al., 2007; McCarron et al., 2022). Humans have higher levels of repair enzyme-coding gene expression than mice, and most human repair pathways are more sufficiently activated (MacRae et al., 2015).
Cataracts may be at increased risk of development following the cell’s inability to properly repair DNA damage. High levels of single-strand DNA damage have been seen in the epithelial cells of cataract patients (Kleiman & Spector, 1993). Epithelial cells with DNA damage typically have elevated levels of p21, implying an inability to breakdown the nuclear envelope of the cell. This impedes lens epithelial cell differentiation into proper lens fiber cells, contributing to cataract incidence (Siddam et al., 2018; NCRP, 2016; Worgul et al., 1989). Lens fiber cells typically have a dissolved nuclear envelope and no organelles, this is because, these structures interfere with light scattering, which is essential for the proper functioning of the lens. Furthermore, when the nuclear envelope is not dissolved, as in cases of aberrant differentiation, it presents an opportunity for light to scatter, reducing visual acuity (Siddam et al., 2018; Moreau & King, 2012). This becomes problematic as lens cells are not replaced, so any damage sustained will accumulate, potentially leading to cataracts (Toyama & Hetzer, 2013). The complete understanding of this process is still needed (Worgul et al., 1991; Barnard et al., 2018). The maintenance of lens transparency involves the participation of DNA repair pathways (NER, BER, repair of DNA strand breaks, and direct reversal of DNA damage) and changes in the activity of DNA repair genes have been linked to age-related cataracts. The lens epithelium expresses a minimum of 92 genes associated with DNA repair, crucial for safeguarding the integrity of the cellular genome (Ainsbury et al., 2016). Haploinsufficiency is a large contributor to inadequate DNA repair resulting in cataract formation (Kleiman, 2007). Genes such as Mrad9, Brca1, and ATM are important for the proper functioning of DNA repair machinery s, and by acting as cell cycle checkpoints (ICRP, 2012; Foray et al., 2016; Hamada & Fujimichi, 2015; Blakely et al., 2010; Hamada, 2017; Dauer et al., 2014). When these genes are heterozygous in an organism, this raises the risk of haploinsufficiency (Kleiman, 2007). Individuals that are haploinsufficient in these genes have a higher likelihood of developing cataracts (Foray et al., 2016; Kleiman, 2007; Hamada & Fujimichi, 2015; ICRP, 2012). This is because genetic susceptibility to cataracts is partially contingent on repair deficits developing (Blakely et al., 2010; Kleiman, 2012; Ainsbury et al., 2009). The inability to adequately repair DNA damage in the lens epithelium can cause genomic damage retention, which can then lead to cataract development (ICRP, 2012). It has also been shown that the presence of heterozygosity in two genes, where one is ATM and the other is either Mrad9 or Braca1, increases the risk of cataracts more than heterozygosity in just one of the genes (Blakely et al., 2010; NCRP, 2016; ICRP, 2012). The Ercc2 gene is responsible for nucleotide excision repair (Weber et al., 1988). Ercc2 heterozygous B6C3F1 mice experience significant effects on mean and maximum opacity. Female mice have a higher risk of cataracts, as well as experiencing an estrogen-implicated increase in speed of cataract progression (McCarron et al., 2021). Furthermore, some genetic disorders that relate heavily to impaired repair function, such Cockanye syndrome and trichothiodystrophy, have cataract development as a symptom of the condition (Dollfus et al., 2003).

Empirical evidence:
This KER has moderate empirical evidence to support the relationship between inadequate repair of DNA and the development of cataracts. There is low support for time response and moderate for incidence response, though essentiality is strongly supported. The models used to support this connection are in vivo and in vitro mice (Kleiman et al., 2007; Worgul et al., 2005; Worgul et al., 2002; Hall et al., 2006).
Dose/Incidence Concordance
No data available.
Time Concordance
There is low evidence to support time response for the relationship of inadequate DNA repair to cataracts. Following low dose (0.5 Gy) in vitro X-ray exposures, low grade cataracts appeared in ATM heterozygote lenses within 17 weeks, but wild type animals took 18 weeks. Vision-impairing cataracts developed in 9 weeks in ATM heterozygotes, 10 weeks faster than wild type animals following 4 Gy X-ray exposure. Both groups increased linearly, though the wild type mice experience several plateaus (Worgul et al., 2002). After exposure to 1 Gy of X-rays, in vivo ATM heterozygous lenses developed grade 1 cataracts 3 weeks before wild type animals, within 3 months of exposure. Once the incidences of cataracts began, both groups saw sharp increases as time passed, with heterozygous mice slightly ahead of wild type in incidence numbers (Worgul et al., 2005).
Essentiality
There is a large amount of evidence supporting the essentiality of inadequate DNA repair in cataract development. Single and double ATM and Mrad9 heterozygous mice have been found to develop less severe cataracts compared to wild types (Kleiman et al., 2007). Studies have also found that ATM mutants develop cataracts faster than wild types. For example, ATM homozygotes developed grade 1.0 cataracts 10 weeks before wild type and heterozygous ATM mutants after in vitro exposure to 0.5 Gy X-rays (Worgul et al., 2002). Similarly, ATM mutants developed grade 0.5 cataracts two weeks prior to wild type mice after in vivo exposure to 0.325 Gy 56Fe or 2 Gy X-rays (Worgul et al., 2005). Another study found ATM mutants developed grade 2.0 cataracts five weeks prior to wild type mice after in vivo exposure to 0.325 Gy 56Fe or 1 Gy X-rays (Hall et al., 2006). It has been observed that E2, a form of estrogen, may disrupt the pathways responsible for repairing direct DNA damage. This disruption could lead to an increased occurrence and faster progression of cataracts in groups exposed to E2, whether it is produced within the body or comes from external sources (Garrett et al., 2020).

Uncertainties and inconsistencies:
Although a higher risk of cataracts has been reported in females with an association of estrogen-implicated increase in cataract progression (McCarron et al., 2022), some studies have reported a protective effect of estrogen in ovariectomized rats (Dynlacht et al., 2006; 2008).

Known modulating factors:
Modulating Factor (MF) | MF Specification | Effect(s) on the KER | Reference(s)
Genetics | Ptch1 | Heterozygosity for Ptch1 increases cataract susceptibility, particularly after exposure to higher radiation doses. | De Stefano et al., 2014; De Stefano et al., 2016; Tanno et al., 2022
Genetics | ATM | Humans carrying the A allele of ATM rs189037 had increased cataract risk. | Gao et al., 2022
Genetics | TP53 | Humans carrying the C allele of TP53 had increased cataract risk. | Gao et al., 2022

Quantitative understanding:
The following tables provide representative examples of the relationship, unless otherwise indicated, all data is significantly significant.
Dose Concordance
No evidence found.
Incidence Concordance
No evidence found.
Time Concordance
Reference | Experimental Description | Results
Worgul et al., 2002 | In vitro, mice lenses exposed to 0.5-4 Gy X-rays with Merriam-Focht grading of cataracts and ATM partial knockouts for inadequate repair. | Vision-impairing cataracts appear 10 weeks earlier in ATM heterozygotes than in wild type animals following 4 Gy X-ray exposure. The heterozygotes had a linear increase, while the wild types had multiple plateaus between their linear increases. At lower dose (0.5 Gy) exposure, low grade cataracts appear in ATM heterozygotes 1 week sooner than wild type animals.
Worgul et al., 2005 | In vivo, mice exposed to 1 Gy X-rays in one eye with ATM partial knockouts for inadequate repair and slit-lamp examinations and Merriam-Focht scoring for cataracts. | After 1 Gy X-ray exposure, animals that were heterozygous for ATM developed grade 1 cataracts 3 weeks sooner than wild type animals. Both groups have large increases in incidence once initiated, though both did have a slight drop in numbers early on that was quickly recovered.

Feedback loops:
N/A

Taxonomic applicability:
This KER is plausible in all life stages, sexes, and organisms with DNA and requiring a clear lens for vision. The majority of the evidence is from in vivo adult mice and does not specify sex and weanling mice in vitro models that do not specify sex.

References:
Ainsbury, E. et al. (2021), “Radiation-induced lens opacities: Epidemiological, clinical and experimental evidence, methodological issues, research gaps and strategy”, Environment International, Vol.146, Elsevier Ltd, London, https://doi.org/10.1016/j.envint.2020.106213.
Ainsbury, E. A. et al. (2016), “Ionizing radiation induced cataracts: recent biological and mechanistic developments and perspectives for future research”, Mutation research. Reviews in mutation research, Vol. 770, Elsevier B.V., https://doi.org/10.1016/j.mrrev.2016.07.010
Ainsbury, E. et al. (2009), “Radiation Cataractogenesis: A Review of Recent Studies”, Radiation Research, Vol.172/1, Radiation Research Society, Indianapolis, https://doi.org/10.1667/RR1688.1.
Blakely, E. et al. (2010), “Radiation Cataractogenesis: Epidemiology and Biology”, Radiation Research, Vol.173/5, Radiation Research Society, Indianapolis, https://doi.org/10.1667/RRXX19.1.
Chiruvella, K., Z. Liang and T. Wilson. (2013), “Repair of double-strand breaks by end joining”, Cold Spring Harbor Perspectives in Biology, Vol.5, Cold Spring Harbor Laboratory Press, Long Island, https://doi.org/10.1101/cshperspect.a012757.
Dauer, L. et al. (2014), “Epidemiology and Mechanistic Effects of Radiation on the Lens of the Eye: Review and Scientific Appraisal of the Literature”, EPRI Technical Report, Vol.2014, Electric Power Research Institute, Palo Alto.
De Stefano, I. et al. (2014), “The patched 1 tumor-suppressor gene protects the mouse lens from spontaneous and radiation-induced cataract”, American Society for Investigative Pathology, Vol. 185/1, Elsevier, https://doi.org/10.1016/j.ajpath.2014.09.019
De Stefano, I. et al. (2016), “Nonlinear radiation-induced cataract using the radiosensitive Ptch1(+/-) mouse model”, Radiation Research, Vol. 186/3, BioOne, https://doi.org/10.1667/RR14440.1
Dollfus, H. et al. (2003), “Ocular Manifestations in the Inherited DNA Repair Disorders”, Survey of Ophthalmology, Vol.48/1, Elsevier, Amsterdam, https://doi.org/10.1016/S0039-6257(02)00400-9.
Dynlacht, J. R. et al. (2006), “Effect of estrogen on radiation-induced cataractogenesis.” Radiation research Vol. 165/1, JSTOR, https://doi.org/10.1667/rr3481.1
Dynlacht, J. R. et al. (2008), “Estrogen protects against radiation-induced cataractogenesis.” Radiation research Vol. 170/6, Oxford University Press, Oxford, https://doi.org/10.1667/RR1416.1
Foray, N., M. Bourguignon and N. Hamada. (2016), “Individual response to ionizing radiation”, Mutation Research - Reviews in Mutation Research, Vol.770, Elsevier, Amsterdam, https://doi.org/10.1016/j.mrrev.2016.09.001.
Gao, Y. et al. (2022), “ATM and TP53 polymorphisms modified susceptibility to radiation-induced lens opacity in natural high background radiation area, China”, International Journal of Radiation Biology, Vol. 98/7, https://doi.org/10.1080/09553002.2022.2024294
Garrett, J et al. (2020), “The protective effect of estrogen against radiation cataractogenesis is dependent upon the type of radiation”, Radiation Research, Vol. 194/5, Radiation Research Society, United States, https://doi.org/10.1667/RADE-20-00015.1
Hall, E. et al. (2006), “The relative biological effectiveness of densely ionizing heavy-ion radiation for inducing ocular cataracts in wild type versus mice heterozygous for the ATM gene”, Radiation and Environmental Biophysics, Vol.45/2, Springer, New York, https://doi.org/10.1007/S00411-006-0052-5.
Hall, E. et al. (2005), “Genetic susceptibility to radiation”, Advances in Space Research, Vol.35/2, Elsevier Ltd, London, https://doi.org/10.1016/J.ASR.2004.12.032.
Hamada, N. (2017), “Ionizing radiation sensitivity of the ocular lens and its dose rate dependence”, International Journal of Radiation Biology, Vol.93/10, Informa, London, https://doi.org/10.1080/09553002.2016.1266407.
Hamada, N. and Y. Fujimichi. (2015), “Role of carcinogenesis related mechanisms in cataractogenesis and its implications for ionizing radiation cataractogenesis”, Cancer Letters, Vol.368/2, Elsevier, Amsterdam, https://doi.org/10.1016/j.canlet.2015.02.017.
Helleday, T. et al. (2008), “DNA repair pathways as targets for cancer therapy”, Nature Reviews Cancer, Vol.8/3, Nature Portfolio, London, https://doi.org/10.1038/nrc2342.
ICRP (2012), “ICRP Publication #118: ICRP Statement on Tissue Reactions and Early and Late Effects of Radiation in Normal Tissues and Organs - Threshold Doses for Tissue Reactions in a Radiation Protection Context”, Annals of the ICRP, Vol.41/1-2, Elsevier, Amsterdam, https://doi.org/10.1016/j.icrp.2012.02.001.
Kleiman, N.J. (2013), “Low-Dose Radiation Cataract and Genetic Determinants of Radiosensitivity”, Columbia University, New York, https://doi.org/10.2172/1124670.
Kleiman, N.J. (2012), “Radiation cataract”, Annals of the ICRP, Vol.41/3-4, Elsevier, Amsterdam, https:/doi.org/10.1016/j.icrp.2012.06.018.
Kleiman, N.J. et al. (2007), “Mrad9 and Atm Haploinsufficiency Enhance Spontaneous and X-Ray-Induced Cataractogenesis in Mice”, Radiation Research, Vol.168/5, Radiation Research Society, Indianapolis, https://doi.org/10.1667/rr1122.1.
Kleiman, N.J. and A. Spector. (1993), “DNA single strand breaks in human lens epithelial cells from patients with cataract”, Current Eye Research, Vol.12, Taylor & Francis, Oxfordshire, https://doi.org/10.3109/02713689309024624.
Kozbenko, T. et al. (2022), “Deploying elements of scoping review methods for adverse outcome pathway development: a space travel case example”, International Journal of Radiation Biology, 1–12. https://doi.org/10.1080/09553002.2022.2110306
MacRae, S. L. et al. (2015), “DNA repair in species with extreme lifespan differences”, Aging, Vol.7/12, Impact Journals, New York, https://doi.org/10.18632/AGING.100866.
Massey, T.H. and L. Jones. (2018), “The central role of DNA damage and repair in CAG repeat diseases”, Disease Models and Mechanisms, Vol.11/1, The Company of Biologists, Cambridge, https://doi.org/10.1242/dmm.031930.
McCarron, R. et al. (2021), “Radiation-Induced Lens Opacity and Cataractogenesis: A Lifetime Study Using Mice of Varying Genetic Backgrounds”, Radiation Research, Vol.196, Radiation Research Society, Indianapolis, https://doi.org/10.1667/RADE-20-00266.1.
Moreau, K. and J. King. (2012), “Protein misfolding and aggregation in cataract disease and prospects for prevention”, Trends in Molecular Medicine, Vol.18/5, Elsevier Ltd, London, https://doi.org/10.1016/j.molmed.2012.03.005.
National Eye Institute (2022), Cataracts, https://www.nei.nih.gov/learn-about-eye-health/eye-conditions-and-diseases/cataracts (accessed November 29, 2022).
NCRP (2016), “Guidance on radiation dose limits for the lens of the eye”, NCRP Commentary, Vol.26, National Council on Radiation Protection and Measurements Publications, Bethesda.
Siddam, A.D. et al. (2018), “The RNA-binding protein Celff1 post-transcriptionally regulates p27Kip1 and Dnase2b to control fiber cell nuclear degradation in lens development”, PLOS Genetics, Vol.14/3, PLOS, San Francisco, https://doi.org/10.1371/journal.pgen.1007278.
Tanno, B. et al. (2022), “miRNA-signature of irradiated Ptch1+/- mouse lens is dependent on genetic background”, Radiation Research, Vol. 197/1, https://doi.org/10.1667/RADE-20-00245.1
Toyama, B. and M. Hetzer. (2013), “Protein homeostasis: Live long, won't prosper”, Nature Reviews Molecular Cell Biology, Vol.14/1, Nature Portfolio, London, https://doi.org/10.1038/nrm3496.
Weber, C.A. et al. (1988), “Molecular cloning and biological characterization of a human gene, ERCC2, that corrects the nucleotide excision repair defect in CHO UV5 cells”, Molecular and Cellular Biology, Vol.8/3, American Society for Microbiology, Washington, https://doi.org/10.1128/mcb.8.3.1137-1146.1988.
Worgul, B. et al. (2005), “Mice heterozygous for the ATM gene are more sensitive to both X-ray and heavy ion exposure than are wildtypes”, Advances in Space Research, Vol.35/2, Elsevier Ltd, London, https://doi.org/10.1016/J.ASR.2005.01.030.
Worgul, B. et al. (2002), “Atm heterozygous mice are more sensitive to radiation-induced cataracts than are their wild-type counterparts”, PNAS, Vol.99/15, National Academy of Sciences, Washington, https://doi.org/10.1073/pnas.162349699.
Worgul, B. et al. (1991), “Evidence of genotoxic damage in human cataractous lenses”, Mutagenesis, Vol.6/6, Oxford University Press, Oxford, https://doi.org/10.1093/MUTAGE/6.6.495.
Worgul, B.V., C. Medvedovsky and G.R. Merriam. (1989), “Cortical cataracts development-the expression of primary damage to the lens epithelium”, Lens Eye Toxicity Research, Vol.6, Marcel Dekker, New York, pp557-571.